A tailoring enzyme of natural product biosynthesis.

Reaction 1: deamination
  NC(Cc1c[nH]c2cc(Cl)ccc12)C(=O)O => O=C(O)C(=O)Cc1c[nH]c2cc(Cl)ccc12 (Should actually be L-chlorotryptophan.)
  reaction SMARTS: [NH2:1][CH:2]([CH2:3][c:4]1[cH:5][nH:6][c:7]2[cH:8][c:9]([Cl:16])[cH:10][cH:11][c:12]12)[C:13]([OH:14])=[O:15]>>[O:1]=[C:2]([CH2:3][c:4]1[cH:5][nH:6][c:7]2[cH:8][c:9]([Cl:16])[cH:10][cH:11][c:12]12)[C:13]([OH:14])=[O:15]
  evidence: In vitro assay, Heterologous expression, Knock-out studies; doi:10.1002/cbic.201500670

References: doi:10.1002/cbic.201500670

The enzyme is ThnJ, Aminotransferase (MITE MITE0000129; uniprot UPI00078CD00A, genpept AMR44310.1).